vip (ZFIN:ZDB-GENE-080204-3)
Organism: Danio rerio
Type: Gene Ontology causal activity model

Annotated activities:
- vip has hormone activity [direct assay: PMID 18757498]
- vip acts causally upstream of or within adenylate cyclase-modulating G protein-coupled receptor signaling pathway [direct assay: PMID 18757498]
- vip acts causally upstream of or within phospholipase C-activating G protein-coupled receptor signaling pathway [direct assay: PMID 18757498]